Organism: Homo sapiens

Regulation collected from pathway and interaction resources:
1. Binding partners, no direction known: CRK [DOMINO, HINT, IntAct, SPIKE; PMID 17474147, 35044719]; NCK1 [DOMINO, SPIKE; PMID 17474147]; NFYC [SPIKE; PMID 20936779]; PIK3R1 [DOMINO, SPIKE; PMID 17474147]; PLCG1 [DOMINO, SPIKE; PMID 17474147]; SRC [DOMINO, SPIKE; PMID 17474147]

Intercellular roles and location: intracellular

Target: BICRA
Identifier: Q9NZM4
Protein name: BRD4-interacting chromatin-remodeling complex-associated protein